Reaction: 3-hydroxybenzoate (MNXM1091763) + NADH (MNXM10) + 2 H(+) (MNXM1) = 3-hydroxybenzaldehyde (MNXM2483) + NAD(+) (MNXM8) + H2O (WATER)
Mass and charge balanced.
Compounds:
- 3-hydroxybenzoate (MNXM1091763; chebi:16193), C7H5O3, charge -1, SMILES O=C([O-])C1=CC=CC(O)=C1
- NADH (MNXM10; chebi:57945), C21H27N7O14P2, charge -2, SMILES NC(=O)C1=CN([C@@H]2O[C@H](COP(=O)([O-])OP(=O)([O-])OC[C@H]3O[C@@H](N4C=NC5=C4N=CN=C5N)[C@H](O)[C@@H]3O)[C@@H](O)[C@H]2O)C=CC1
- H(+) (MNXM1; mnx:PROTON), H, charge 1, SMILES [H+]
- 3-hydroxybenzaldehyde (MNXM2483; chebi:16207), C7H6O2, charge 0, SMILES O=CC1=CC(O)=CC=C1
- NAD(+) (MNXM8; chebi:57540), C21H26N7O14P2, charge -1, SMILES NC(=O)C1=CC=C[N+]([C@@H]2O[C@H](COP(=O)([O-])OP(=O)([O-])OC[C@H]3O[C@@H](N4C=NC5=C4N=CN=C5N)[C@H](O)[C@@H]3O)[C@@H](O)[C@H]2O)=C1
- H2O (WATER; mnx:WATER), H2O, charge 0, SMILES [H]O[H]

The same reaction in each source database:
- KEGG: 3-Hydroxybenzaldehyde + NAD+ + H2O <=> 3-Hydroxybenzoate + NADH + H+
- SABIO-RK: NAD+ + H2O + 3-Hydroxybenzaldehyde = NADH + H+ + 3-Hydroxybenzoate
- ModelSEED: H2O + NAD + 3-Hydroxybenzaldehyde = NADH + 2 H+ + 3-Hydroxybenzoate

Names: 3-hydroxybenzaldehyde:NAD+ oxidoreductase; R07667; benzaldehyde dehydrogenase (NAD(+)); aldehyde dehydrogenase (NAD(+)); 4-hydroxybenzaldehyde dehydrogenase (NAD(+))
EC numbers: 1.2.1.28 (benzaldehyde dehydrogenase (NAD(+))); 1.2.1.3 (aldehyde dehydrogenase (NAD(+))); 1.2.1.64 (4-hydroxybenzaldehyde dehydrogenase (NAD(+)))
Source identifiers: KEGG R07667, SABIO-RK 6943, ModelSEED rxn07482
MetaNetX MNXR111262
